SBML model, repository sybila/biodivine-boolean-models: BT474 Breast Cell Line Long-term ErbB Network

Publication: PMID 24970389

Background Despite promising progress in targeted breast cancer therapy, drug resistance remains challenging. The monoclonal antibody drugs trastuzumab and pertuzumab as well as the small molecule inhibitor erlotinib were designed to prevent ErbB-2 and ErbB-1 receptor induced deregulated protein signalling, contributing to tumour progression. The oncogenic potential of ErbB receptors unfolds in case of overexpression or mutations. Dimerisation with other receptors allows to bypass pathway blockades. Our intention is to reconstruct the ErbB network to reveal resistance mechanisms. We used longitudinal proteomic data of ErbB receptors and downstream targets in the ErbB-2 amplified breast cancer cell lines BT474, SKBR3 and HCC1954 treated with erlotinib, trastuzumab or pertuzumab, alone or combined, up to 60 minutes and 30 hours, respectively. In a Boolean modelling approach, signalling networks were reconstructed based on these data in a cell line and time course specific manner, including prior literature knowledge. Finally, we simulated network response to inhibitor combinations to detect signalling nodes reflecting growth inhibition. Results The networks pointed to cell line specific activation patterns of the MAPK and PI3K pathway. In BT474, the PI3K signal route was favoured, while in SKBR3, novel edges highlighted MAPK signalling. In HCC1954, the inferred edges stimulated both pathways. For example, we uncovered feedback loops amplifying PI3K signalling, in line with the known trastuzumab resistance of this cell line. In the perturbation simulations on the short-term networks, we analysed ERK1/2, AKT and p70S6K. The results indicated a pathway specific drug response, driven by the type of growth factor stimulus. HCC1954 revealed an edgetic type of PIK3CA-mutation, contributing to trastuzumab inefficacy. Drug impact on the AKT and ERK1/2 signalling axes is mirrored by effects on RB and RPS6, relating to phenotypic events like cell growth or proliferation. Therefore, we additionally analysed RB and RPS6 in the long-term networks. Conclusions We derived protein interaction models for three breast cancer cell lines. Changes compared to the common reference network hint towards individual characteristics and potential drug resistance mechanisms. Simulation of perturbations were consistent with the experimental data, confirming our combined reverse and forward engineering approach as valuable for drug discovery and personalised medicine.

Compartments: extracellular; cytosol

Species
- pertuzumab: symbol S_5; in extracellular; fixed. Drug pertuzumab
- erlotinib: symbol S_6; in extracellular; fixed. Drug erlotinib
- stimulus: symbol S_16; in extracellular; fixed. Stimulatory node for the models from the paper [1].
- trastuzumab: symbol S_25; in extracellular; fixed. Drug trastuzumab
- CyclinB1: symbol S_1; in cytosol; initial 0; levels 0-1. G2/mitotic-specific cyclin-B1 UniProt ID: P14635
- p38: symbol S_2; in cytosol; initial 0; levels 0-1. MAPK11 = mitogen-activated protein kinase 11 UniProt ID: Q15759 Gene Name: MAPK11
- cRAF: symbol S_3; in cytosol; initial 0; levels 0-1. RAF proto-oncogene serine/threonine-protein kinase aka proto-oncogene c-RAF UniProt ID: P04049
- GSK3a_b: symbol S_4; in cytosol; initial 0; levels 0-1. Glycogen synthase kinase-3 beta UniProt ID: P49841 Glycogen synthase kinase-3 alpha UniProt ID: P49840
- PTEN: symbol S_7; in cytosol; initial 0; levels 0-1. PTEN = phosphatase and tensin homolog UniProt ID: P60484 Gene Name: PTEN Gene ID: 5
- FoxO1_3a: symbol S_8; in cytosol; initial 0; levels 0-1. FoxO1 mutant 3a UniProt ID: Q12778 Gene Name: FoxO1 Gene ID: 2308
- RPS6: symbol S_9; in cytosol; initial 0; levels 0-1. 40S ribosomal protein S6 UniProt ID: P62753 Gene Name: RPS6 Gene ID: 6194
- cJUN: symbol S_10; in cytosol; initial 0; levels 0-1. v-jun sarcoma virus 17 oncogene homolog UniProt ID: P05412 Gene Name: JUN Gene ID: 3725
- ERBB3: symbol S_11; in cytosol; initial 0; levels 0-1. v-erb-b2 erythroblastic leukemia viral oncogene homolog 3 (avian) Receptor tyrosine-protein kinase erbB-3
- ERBB1: symbol S_12; in cytosol; initial 0; levels 0-1. Epidermal growth factor receptor
- Nfkb: symbol S_13; in cytosol; initial 0; levels 0-1. nuclear factor of kappa light polypeptide gene enhancer in B-cells 1 & RELA
- PRAS: symbol S_14; in cytosol; initial 0; levels 0-1. Proline-rich AKT1 substrate 1 UniProt ID: Q96B36
- CyclinD1: symbol S_15; in cytosol; initial 0; levels 0-1
- p70S6K: symbol S_17; in cytosol; initial 0; levels 0-1. Ribosomal protein S6 kinase, 70kDa, polypeptide 1 UniProt ID: P23443
- AKT: symbol S_18; in cytosol; initial 0; levels 0-1. v-akt murine thymoma viral oncogene homolog 1 [Homo sap
- TSC2: symbol S_20; in cytosol; initial 0; levels 0-1
- ERBB2: symbol S_21; in cytosol; initial 0; levels 0-1. v-erb-b2 erythroblastic leukemia viral oncogene homolog 2, neuro/glioblastoma derived oncogene homolog (avian)
- RB: symbol S_22; in cytosol; initial 0; levels 0-1. Retinoblastoma 1 UniProt ID: P06400 Gene Name: RB1 Gene ID: 5925
- ERK1_2: symbol S_23; in cytosol; initial 0; levels 0-1. Mitogen-activated protein kinase 3 (ERK1) UniProt ID: P27361 Gene Name: MAPK1 Gene ID: 55
- p53: symbol S_24; in cytosol; initial 0; levels 0-1. TP53 = tumor protein p53 UniProt ID: P04637 Gene Name: TP53 Gene ID: 7157

Logical rules
- CyclinB1: level 1 if S_1 = 1 and not (S_24 = 1) or S_12 = 1 and not (S_24 = 1) or S_11 = 1 and not (S_24 = 1); otherwise 0
   inputs: ERBB1 (activates), ERBB3 (activates), CyclinB1 (activates), p53 (inhibits)
   CyclinB1 activates itself [1]. ERBB1 positively regulates CyclinB1 [1]. ERBB3 positively regulates CyclinB1 [1]. p53 inhibits CyclinB1 [1, 2].
- p38: level 1 if S_2 = 1 or S_18 = 1; otherwise 0
   inputs: AKT (activates), p38 (activates)
   p38 positively regulates itself [1]. AKT positively regulates p38 [1, 2].
- cRAF: level 1 if S_12 = 1 and not (S_23 = 1) or S_21 = 1 and not (S_23 = 1) or S_3 = 1 and not (S_23 = 1); otherwise 0
   inputs: cRAF (activates), ERBB1 (activates), ERBB2 (activates), ERK1_2 (inhibits)
   cRAF activates itself [1]. ERBB1 activates cRAF [1, 3, 4]. ERBB2 activates cRAF [1, 3, 4, 5]. ERK1_2 inhibits cRAF [1, 2].
- GSK3a_b: level 1 if S_24 = 1 or S_4 = 1 or S_15 = 1; otherwise 0
   inputs: GSK3a_b (activates), CyclinD1 (activates), p53 (activates)
   GSK3a_b self-regulates [1]. CyclinD1 activates GSK3a_b [1]. p53 activates G
- PTEN: level 1 if S_7 = 1 and not (S_4 = 1); otherwise 0
   inputs: PTEN (activates), GSK3a_b (inhibits)
   PTEN positively regulates itself [1]. GSK3a_b inhibits PTEN [1, 2].
- FoxO1_3a: level 1 if S_8 = 1 and not (S_18 = 1); otherwise 0
   inputs: AKT (inhibits), FoxO1_3a (activates)
   FoxO1_3a self-regulates [1]. AKT inhibits FoxO1_3a [1, 2, 3].
- RPS6: level 1 if S_17 = 1 or S_9 = 1; otherwise 0
   inputs: p70S6K (activates), RPS6 (activates)
   RPS6 activates itself [1]. p70s6k activates RPS6 [1, 2].
- cJUN: level 1 if S_10 = 1 and not (S_4 = 1); otherwise 0
   inputs: GSK3a_b (inhibits), cJUN (activates)
   cJUN activates itself [1]. GSK3a_b inhibits cJUN [1, 2]
- ERBB3: level 1 if S_16 = 1 and not (S_7 = 1 or S_6 = 1 or S_5 = 1) or S_11 = 1 and not (S_7 = 1 or S_6 = 1 or S_5 = 1) or S_9 = 1 and not (S_7 = 1 or S_6 = 1 or S_5 = 1); otherwise 0
   inputs: stimulus (activates), PTEN (inhibits), ERBB3 (activates), erlotinib (inhibits), RPS6 (activates), pertuzumab (inhibits)
   ERBB3 positively regulates itself [1]. Stimulus positively regulates ERBB3 [1]. RPS6 positively regulates ERBB3 [1]. Erlotinib inhibits ERBB3 [1, 2, 3]. Pertuzumab inhibits ERBB3 [1, 4]. PTEN inhibits ERBB3 [1].
- ERBB1: level 1 if S_12 = 1 and not (S_6 = 1 or S_5 = 1) or S_16 = 1 and not (S_6 = 1 or S_5 = 1); otherwise 0
   inputs: ERBB1 (activates), stimulus (activates), erlotinib (inhibits), pertuzumab (inhibits)
   ERBB1 positively regulates itself [1]. Stimulus activates ERBB1 [1]. Erlotinib inhibits ERBB1 [1, 2]. Pertuzumab inhibits ERBB1 [1, 3, 4].
- PRAS: level 1 if S_14 = 1 and not (S_18 = 1); otherwise 0
   inputs: PRAS (activates), AKT (inhibits)
   PRAS positively regulates itself [1]. AKT inhibits PRAS [1, 2]
- CyclinD1: level 1 if S_23 = 1 and not (S_4 = 1) or S_18 = 1 and not (S_4 = 1) or S_15 = 1 and not (S_4 = 1) or S_9 = 1 and not (S_4 = 1); otherwise 0
   inputs: AKT (activates), GSK3a_b (inhibits), CyclinD1 (activates), ERK1_2 (activates), RPS6 (activates)
   AKT activates CyclinD1 [1, 2, 3]. ERK1_2 activates CyclinD1 [1, 4]. Cyclin D self-regulates [1]. GSKa_b activates CyclinD1 [1, 3]. RPS6 activates CyclinD1 [1]
- p70S6K: level 1 if S_23 = 1 and not (S_13 = 1 or S_20 = 1 or S_14 = 1) or S_17 = 1 and not (S_13 = 1 or S_20 = 1 or S_14 = 1); otherwise 0
   inputs: PRAS (inhibits), TSC2 (inhibits), Nfkb (inhibits), ERK1_2 (activates), p70S6K (activates)
   ERK1_2 activates p70s6k [1, 2]. p70s6k activates itself [1]. Nfkb inhibits p70s6k [1]. PRAS inhibits p70s6k [1, 3, 4]. TSC2 inhibits p70s6k [1, 5].
- AKT: level 1 if S_18 = 1 and not (S_7 = 1) or S_11 = 1 and not (S_7 = 1) or S_12 = 1 and not (S_7 = 1) or S_21 = 1 and not (S_7 = 1); otherwise 0
   inputs: ERBB1 (activates), PTEN (inhibits), ERBB3 (activates), ERBB2 (activates), AKT (activates)
   AKT activates AKT [1]. ERBB1 activates AKT [1, 2, 3]. ERBB2 activates AKT [1, 4, 5, 6, 7]. ERBB3 activates AKT [1, 6, 7, 8, 9]. PTEN inhibits AKT [1, 10].
- TSC2: level 1 if S_20 = 1 and not (S_4 = 1 or S_18 = 1 or S_23 = 1); otherwise 0
   inputs: TSC2 (activates), GSK3a_b (inhibits), AKT (inhibits), ERK1_2 (inhibits)
   TSC2 positively regulates itself [1]. GSK3a_b inhibits TSC2 [1, 2]. AKT inhibits TSC2 [1, 2, 3]. ERK1_2 inhibits TSC2 [1, 4]
- ERBB2: level 1 if S_21 = 1 and not (S_25 = 1 or S_6 = 1 or S_5 = 1) or S_16 = 1 and not (S_25 = 1 or S_6 = 1 or S_5 = 1); otherwise 0
   inputs: stimulus (activates), ERBB2 (activates), erlotinib (inhibits), trastuzumab (inhibits), pertuzumab (inhibits)
   ERBB2 positively regulates itself [1]. Stimulus positively regulates ERBB2 [1]. Erlotinib inhibits ERBB2 [1, 2, 3]. Pertuzumab inhibits ERBB2 [1, 4]. Trastuzumab inhibits ERBB2 [1, 4].
- RB: level 1 if S_22 = 1 and not (S_15 = 1) or S_13 = 1 and not (S_15 = 1); otherwise 0
   inputs: RB (activates), Nfkb (activates), CyclinD1 (inhibits)
   RB activates itself [1]. Nfkb activates Rb [1]. CyclinD1 inhibits Rb [1, 2]
- ERK1_2: level 1 if S_23 = 1 or S_3 = 1; otherwise 0
   inputs: cRAF (activates), ERK1_2 (activates)
   ERK1_2 positively regulates itself [1]. cRAF positively regulates ERK1_2 [1, 2, 3].
- p53: level 1 if S_2 = 1 or S_7 = 1 or S_1 = 1 or S_22 = 1 or S_24 = 1 or S_16 = 1; otherwise 0
   inputs: stimulus (activates), PTEN (activates), RB (activates), CyclinB1 (activates), p38 (activates), p53 (activates)
   CyclinB1 activates p53 [1, 2]. p38activates p53 [1, 3]. p53 activates itself [1]. PTEN activates p53 [1, 4]. RB activates p53 [1, 5]. Stimulus activates p53 [1].